L-erythro-N-acylsphing-4-enine + UDP-alpha-D-glucose = beta-D-glucosyl-L-erythro-N-acylsphing-4-enine + UDP + H(+)
Rhea reaction RHEA:43364

Left side:
- L-erythro-N-acylsphing-4-enine [L-erythro-N-acylsphingosine]: CHEBI:83223; formula C19H36NO3R, charge 0; SMILES *C(=O)N[C@H](CO)[C@@H](O)/C=C/CCCCCCCCCCCCC
- UDP-alpha-D-glucose [UDP-α-D-glucose(2−)]: CHEBI:58885; formula C15H22N2O17P2, charge -2; SMILES O=c1ccn([C@@H]2O[C@H](COP(=O)([O-])OP(=O)([O-])O[C@H]3O[C@H](CO)[C@@H](O)[C@H](O)[C@H]3O)[C@@H](O)[C@H]2O)c(=O)[nH]1
Right side:
- beta-D-glucosyl-L-erythro-N-acylsphing-4-enine [β-D-glucosyl-L-erythro-N-acylsphingosine]: CHEBI:83224; formula C25H46NO8R, charge 0; SMILES *C(=O)N[C@H](CO[C@@H]1O[C@H](CO)[C@@H](O)[C@H](O)[C@H]1O)[C@@H](O)/C=C/CCCCCCCCCCCCC
- UDP [UDP(3−)]: CHEBI:58223; formula C9H11N2O12P2, charge -3; SMILES O=c1ccn([C@@H]2O[C@H](COP(=O)([O-])OP(=O)([O-])[O-])[C@@H](O)[C@H]2O)c(=O)[nH]1
- H(+) [hydron]: CHEBI:15378; formula H, charge 1; SMILES [H+]
Reaction SMILES (left to right): *C(=O)N[C@H](CO)[C@@H](O)/C=C/CCCCCCCCCCCCC.O=C1C=CN([C@@H]2O[C@H](COP(=O)([O-])OP(=O)([O-])O[C@H]3O[C@H](CO)[C@@H](O)[C@H](O)[C@H]3O)[C@@H](O)[C@H]2O)C(=O)N1>>*C(=O)N[C@H](CO[C@@H]1O[C@H](CO)[C@@H](O)[C@H](O)[C@H]1O)[C@@H](O)/C=C/CCCCCCCCCCCCC.O=C1C=CN([C@@H]2O[C@H](COP(=O)([O-])OP(=O)([O-])[O-])[C@@H](O)[C@H]2O)C(=O)N1.[H+]
Status: approved, chemically balanced.

Literature: PMID:8567691
